Target: NME9
Organism: Homo sapiens
Identifier: Q86XW9
Protein name: Thioredoxin domain-containing protein 6

Regulation collected from pathway and interaction resources:
AR (Androgen receptor) regulates transcription of NME9 [HTRIdb; PMID 20610535]

Intercellular roles and location: intracellular